LONG-CHAIN-KETONE (cpd27387) in ModelSEED biochemistry

formula C3H4OR2, charge 0; SMILES *CC(=O)C*

Synonyms: RCHOR'

MetaCyc LONG-CHAIN-KETONE

Formed in:
- NADP + Secondary-Alcohols <=> NADPH + H+ + LONG-CHAIN-KETONE (rxn19252, EC 1.1.1.184)
- Secondary-Alcohols <=> 2 H+ + LONG-CHAIN-KETONE (rxn20885)
- NADPH + H+ + Enones <=> NADP + LONG-CHAIN-KETONE (rxn22729, EC 1.3.1.-)
- NAD + Secondary-Alcohols <=> NADH + H+ + LONG-CHAIN-KETONE (rxn22912, EC 1.1.1.1)
- O2 + Secondary-Alcohols <=> H2O2 + LONG-CHAIN-KETONE (rxn27102, EC 1.1.3.18)
- Acceptor + Secondary-Alcohols <=> Donor-H2 + LONG-CHAIN-KETONE (rxn44484)
- Oxidized-Factor-F420 + Secondary-Alcohols <=> LONG-CHAIN-KETONE + Reduced-Factor-F420 (rxn47773)
- H2O + NAD-P-OR-NOP + a secondary-alkyl amine <=> NH3 + H+ + LONG-CHAIN-KETONE + NADH-P-OR-NOP (rxn60064)